Ortholog: two-component system, OmpR family, sensor kinase ParS
KEGG ortholog K18072
Symbol: parS
EC: 2.7.13.3

Pathways
  beta-Lactam resistance (map01501)
  Cationic antimicrobial peptide (CAMP) resistance (map01503)
  Two-component system (map02020)

Modules
  Imipenem resistance, repression of porin OprD (M00745)

Functional classification
  KEGG Orthology (KO) > Brite Hierarchies > Protein families: metabolism > Protein kinases
  KEGG Orthology (KO) > Brite Hierarchies > Protein families: signaling and cellular processes > Two-component system
  KEGG Orthology (KO) > Brite Hierarchies > Protein families: signaling and cellular processes > Antimicrobial resistance genes
  Enzymes > 2. Transferases > 2.7  Transferring phosphorus-containing groups > 2.7.13  Protein-histidine kinases > 2.7.13.3  histidine kinase
  Protein kinases > Histidine kinases > OmpR family
  Two-component system > OmpR family > ParS-ParR (polymyxin-adaptive resistance)
  Antimicrobial resistance genes > Gene sets > beta-Lactam resistance modules > Imipenem resistance, repression of porin OprD

Genes in model organisms
  Pseudomonas aeruginosa PAO1: parS

Cross-references
  COG: COG0642
  GO: 0000155

References
  Muller C et al. A two-component regulatory system interconnects resistance to polymyxins, aminoglycosides, fluoroquinolones, and beta-lactams in Pseudomonas aeruginosa. Antimicrob Agents Chemother 55:1211-21 (2011) doi:10.1128/AAC.01252-10
  Fernandez L and Hancock RE. Adaptive and mutational resistance: role of porins and efflux pumps in drug resistance. Clin Microbiol Rev 25:661-81 (2012) doi:10.1128/CMR.00043-12
  Vettoretti L et al. Efflux unbalance in Pseudomonas aeruginosa isolates from cystic fibrosis patients. Antimicrob Agents Chemother 53:1987-97 (2009) doi:10.1128/AAC.01024-08
